Pathway figure: Signal transduction pathways in ferroptosis under HS
Paper: The mechanisms behind heatstroke-induced intestinal damage. Minshu Sun, et al. Cell Death Discov. 2024;10(NA). PMC11519599, F3
Text mining of the figure suggests these Homo sapiens genes: SLC3A2, TLR4, SLC7A11, GPX4, ACSL4, TEAD4, TEAD1

Caption: The occurrence of ferroptosis involves the transition metal iron, ROS, and PUFA-PLs. In a healthy body, System Xc- protects against oxidative stress damage, which consists of two subunits, SLC7A11 and SLC3A2. This system promotes the production of GSH by transporting cystine into cells and reducing it to cysteine. In the human body, GSH is a powerful reducing agent. As a cofactor of GPX4, it can convert reduced GSH into oxidized GSH and reduce lipid peroxides, thereby reducing oxidative stress damage. Therefore, System Xc- and GPX4 are important regulatory targets in ferroptotic amino acid metabolism. In a hyperthermic environment, p53 in the body increases significantly through the TLR4/NF-κB pathway. By acting on the SLC7A11 subunit of System Xc-, the antioxidant system in the body is imbalanced, ultimately leading to the accumulation of lipid peroxidation and cell death. In addition, another pathway has been found to induce ferroptosis in EHS. The Hippo-YAP signaling pathway targets ACSL4 to promote ferroptosis. In previous studies, ACSL4 has been shown to contribute to the execution of ferroptosis by esterifying CoA to specific polyunsaturated fatty acids. Therefore, this pathway positively regulates ferroptosis and aggravates cell damage under HS
